Targets of RPD3
Saccharomyces cerevisiae S288C, Saccharomyces Genome Database

Regulator gene: YNL330C, histone deacetylase RPD3

Activated targets (4):
- TPS1 (YBR126C), alpha,alpha-trehalose-phosphate synthase (UDP-forming) TPS1: Northern assay, cellular response to heat
- CTT1 (YGR088W), catalase T: Northern assay, cellular response to heat
- ALD3 (YMR169C), aldehyde dehydrogenase (NAD(+)) ALD3: Northern assay, cellular response to heat
- PNS1 (YOR161C), Pns1p: Northern assay, cellular response to heat

Repressed targets (12):
- MAK5 (YBR142W), ATP-dependent RNA helicase: Northern assay, cellular response to heat
- SED1 (YDR077W), Sed1p: Northern assay, cellular response to heat
- RNR1 (YER070W), ribonucleotide-diphosphate reductase subunit RNR1: mitotic G1 phase; mitotic S phase
- GAR1 (YHR089C), H/ACA snoRNP pseudouridylase subunit GAR1: Northern assay, cellular response to heat
- RPL16A (YIL133C), 60S ribosomal protein uL13 RPL16A: Northern assay, cellular response to heat
- IME2 (YJL106W), protein kinase IME2: chromatin immunoprecipitation-qPCR, meiotic cell cycle; meiotic cell cycle; mitotic cell cycle; chromatin immunoprecipitation-qPCR, mitotic cell cycle
- HSP150 (YJL159W), heat shock protein HSP150: Northern assay, cellular response to heat
- IME1 (YJR094C), transcription factor IME1: meiotic cell cycle; mitotic cell cycle
- KRI1 (YNL308C), Kri1p: Northern assay, cellular response to heat
- CDC21 (YOR074C), thymidylate synthase: mitotic G1 phase; mitotic S phase
- SVS1 (YPL163C), Svs1p: mitotic G1 phase; mitotic S phase
- CLN2 (YPL256C), cyclin CLN2: mitotic S phase

Targets with no stated sign (1):
- NDT80 (YHR124W), transcription factor NDT80: chromatin immunoprecipitation-qPCR, meiotic cell cycle
